thiazole component of thiamine diphosphate biosynthesis II

Source: MetaCyc pathway diagram

Processes:
1. gly + O2 => hydrogen peroxide + H+ + 2-iminoacetate
   catalysed by: ThiO
2. H+ + pyruvate + D-glyceraldehyde 3-phosphate => 1-deoxy-D-xylulose 5-phosphate + CO2
   catalysed by: Dxs (needs or is activated by thiamine diphosphate) (inhibited by methyl-acetylphosphonate, fluoropyruvate); Dxs; 1-deoxy-D-xylulose 5-phosphate synthase
3. 1-deoxy-D-xylulose 5-phosphate + 2-iminoacetate + a thiocarboxy-[ThiS-Protein] => 2 H2O + a ThiS sulfur-carrier protein + 2-[(2R,5Z)-2-carboxy-4-methylthiazol-5(2H)-ylidene]ethyl phosphate
   catalysed by: ThiG
4. ATP + H+ + a ThiS sulfur-carrier protein => a carboxy-adenylated-[ThiS sulfur-carrier protein] + diphosphate
   catalysed by: ThiF
5. a carboxy-adenylated-[ThiS sulfur-carrier protein] + an [L-cysteine desulfurase]-S-sulfanyl-L-cysteine + A(H2) => a thiocarboxy-[ThiS-Protein] + 2 H+ + A + AMP + an [L-cysteine desulfurase]-L-cysteine
   catalysed by: IscS
6. an [L-cysteine desulfurase]-L-cysteine + cys => an [L-cysteine desulfurase]-S-sulfanyl-L-cysteine + ala
   catalysed by: IscS; NFS1
7. 2-[(2R,5Z)-2-carboxy-4-methylthiazol-5(2H)-ylidene]ethyl phosphate => 2-(2-carboxy-4-methylthiazol-5-yl)ethyl phosphate
   catalysed by: TenI

Identifier: PWY-6891
